Reaction: S-Adenosyl-L-methionine + Demethylmacrocin <-> S-Adenosyl-L-homocysteine + Macrocin (SABIO-RK)